# D-Ala-D-Ala dipeptidase
EC 3.4.13.22
Class: Hydrolases > Acting on peptide bonds (peptidases) > Dipeptidases
Also called: D-alanyl-D-alanine dipeptidase; vanX D-Ala-D-Ala dipeptidase; VanX

[Reaction]
- D-Ala-D-Ala + H2O = 2 D-Ala

[Reactions in KEGG]
- D-Alanyl-D-alanine + H2O <=> 2 D-Alanine (R07651)

[Substrates]
- D-Ala-D-Ala; H2O

[Products]
- D-Ala

[Comment]
- A Zn2+-dependent enzyme [4]. The enzyme protects Enterococcus faecium from the antibiotic vancomycin, which can bind to the -D-Ala-D-Ala sequence at the C-terminus of the peptidoglycan pentapeptide (see diagram). This enzyme reduces the availability of the free dipeptide D-Ala-D-Ala, which is the precursor for this pentapeptide sequence, allowing D-Ala-(R)-lactate (for which vancomycin has much less affinity) to be added to the cell wall instead [2,3]. The enzyme is stereospecific, as L-Ala-L-Ala, D-Ala-L-Ala and L-Ala-D-Ala are not substrates [2]. Belongs in peptidase family M15.

[Orthologs]
- zinc D-Ala-D-Ala dipeptidase/carboxypeptidase (vanXY, K18866)
- zinc D-Ala-D-Ala dipeptidase (vanX, K08641): E. coli ddpX

[History]
- EC 3.4.13.22 created 2006

[References]
- Reynolds PE et al. Glycopeptide resistance mediated by enterococcal transposon Tn1546 requires production of VanX for hydrolysis of D-alanyl-D-alanine. Mol Microbiol 13:1065-70 (1994) PMID:7854121
- Wu Z et al. Overexpression, purification, and characterization of VanX, a D-, D-dipeptidase which is essential for vancomycin resistance in Enterococcus faecium BM4147. Biochemistry 34:2455-63 (1995) PMID:7873524
- McCafferty DG et al. Mutational analysis of potential zinc-binding residues in the active site of the enterococcal D-Ala-D-Ala dipeptidase VanX. Biochemistry 36:10498-505 (1997) PMID:9265630
- Bussiere DE et al. The structure of VanX reveals a novel amino-dipeptidase involved in mediating transposon-based vancomycin resistance. Mol Cell 2:75-84 (1998) PMID:9702193
- Tan AL et al. Molecular cloning and functional characterisation of VanX, a D-alanyl-D-alanine dipeptidase from Streptomyces coelicolor A3(2). Res Microbiol 153:27-32 (2002) PMID:11881895
- Matthews ML et al. Probing the reaction mechanism of the D-ala-D-ala dipeptidase, VanX, by using stopped-flow kinetic and rapid-freeze quench EPR studies on the Co(II)-substituted enzyme. J Am Chem Soc 128:13050-1 (2006) PMID:17017774
